brevetoxin 2
Mus musculus, Comparative Toxicogenomics Database, MeSH C546611

Brevetoxin 2 results in increased expression of mRNA:
- Il6 (PMID 20549194)
